Reaction: ATP + D-Glycero-D-manno-heptose 7-phosphate <-> ADP + D-Glycero-D-manno-heptose 1,7-bisphosphate (SABIO-RK)

Burkholderia pseudomallei: D-glycero-beta-D-manno-heptose-7-phosphate kinase (EC 2.7.1.167), wcbL (H7C745). Source: Unraveling the B. pseudomallei Heptokinase WcbL: From Structure to Drug Discovery (PMID 26687481).
  - D-Glycero-D-manno-heptose 7-phosphate + ATP => D-Glycero-D-manno-heptose 1,7-bisphosphate + ADP
  - D-Glycero-D-manno-heptose 7-phosphate + ATP => ADP + D-Glycero-D-manno-heptose 1,7-bisphosphate; inhibited by 3-Cyanochromone
  - ATP + D-Glycero-D-manno-heptose 7-phosphate => ADP + D-Glycero-D-manno-heptose 1,7-bisphosphate; inhibited by 6-Bromo-3-cyanochromone
  - ATP + D-Glycero-D-manno-heptose 7-phosphate => D-Glycero-D-manno-heptose 1,7-bisphosphate + ADP; inhibited by 3-Cyanochromone